Organism: Plasmodium falciparum 3D7
Source: Malaria Parasite Metabolic Pathways (MPMP)

Roles in the map and the genes that fill them:
- 1A: PF3D7_1143400 (translation initiation factor eIF-1A, putative)
- 2B: PF3D7_0828500 (translation initiation factor eIF-2B subunit alpha, putative); PF3D7_1013900 (translation initiation factor eIF-2B subunit delta, putative); PF3D7_1250600 (translation initiation factor eIF-2B subunit beta, putative); PF3D7_1326400 (translation initiation factor eIF-2B subunit gamma, putative)
- 4A (EC 3.6.4.12): PF3D7_1468700 (eukaryotic initiation factor 4A helicase 45)
- 4E: PF3D7_0111800 (eukaryotic translation initiation factor 4E, putative); PF3D7_0315100 (eukaryotic translation initiation factor 4E)
- 4E-BP (EC 6.3.2.19): PF3D7_0628100 (hect domain-containing protein 1, putative)
- 4G: PF3D7_1312900 (eukaryotic translation initation factor 4 gamma)
- CAF1: PF3D7_0501800 (chromatin assembly factor 1 subunit a CAF1A)
- Ccr4: PF3D7_0107200 (ccr4 domain-containing protein 3, putative); PF3D7_0319200 (ccr4 domain-containing protein 4, putative); PF3D7_0519500 (ccr4 domain-containing protein 1, putative); PF3D7_1235300 (CCR4-NOT transcription complex subunit 4, putative)
- Ccr4 (EC 3.1.21.1): PF3D7_1363500 (CCR4 domain-containing protein 2, putative)
- DCP1: PF3D7_1032100 (mRNA-decapping enzyme subunit 1, putative)
- DCP2: PF3D7_1308900 (mRNA-decapping enzyme 2, putative)
- DHHC (EC 3.6.4.13): PF3D7_0807100 (parasite specific helicase 3)
- Dis3 (EC 3.1.16.1): PF3D7_1359300 (exosome complex exonuclease RRP44)
- EDC (EC 2.7.1.150): PF3D7_1412400 (1-phosphatidylinositol-3-phosphate 5-kinase)
- exosome: PF3D7_0410400 (exosome complex component RRP4, putative); PF3D7_1307000 (exosome complex component RRP40, putative)
- exosome (EC 3.1.13.1): PF3D7_0720000 (exosome complex component CSL4, putative); PF3D7_1427800 (exosome complex exonuclease RRP41, putative)
- exosome (EC 2.7.7.56): PF3D7_1340100 (exosome complex component RRP42, putative); PF3D7_1364500 (exosome complex component RRP45, putative)
- exosome (EC 3.1.16.1): PF3D7_1359300 (exosome complex exonuclease RRP44)
- if1: PF3D7_1469000 (translation initiation factor IF-1)
- if2: PF3D7_0728000 (eukaryotic translation initiation factor 2 subunit alpha, putative); PF3D7_1010600 (eukaryotic translation initiation factor 2 subunit beta, putative); PF3D7_1410600 (eukaryotic translation initiation factor 2 subunit gamma, putative)
- if3: PF3D7_0517700 (eukaryotic translation initiation factor 3 subunit B, putative); PF3D7_1007900 (eukaryotic translation initiation factor 3 subunit d, putative); PF3D7_1206200 (eukaryotic translation initiation factor 3 subunit C, putative)
- if5: PF3D7_1204300 (eukaryotic translation initiation factor 5A); PF3D7_1206700 (eukaryotic translation initiation factor 5, putative)
- IRE: PF3D7_1122900 (dynein heavy chain, putative)
- IRP (EC 4.2.1.3): PF3D7_1342100 (aconitate hydratase)
- Lsm1-7: PF3D7_0520300 (U6 snRNA-associated Sm-like protein LSm2, putative); PF3D7_0819900 (U6 snRNA-associated Sm-like protein LSm3, putative); PF3D7_1107000 (U6 snRNA-associated Sm-like protein LSm4, putative); PF3D7_1124400 (U6 snRNA-associated Sm-like protein LSm1, putative); PF3D7_1209200 (U6 snRNA-associated Sm-like protein LSm7, putative); PF3D7_1325000 (U6 snRNA-associated Sm-like protein LSm6, putative); PF3D7_1443300 (U6 snRNA-associated Sm-like protein LSm5, putative)
- NOT: PF3D7_0501800 (chromatin assembly factor 1 subunit a CAF1A)
- PABP: PF3D7_0629400 (polyadenylate-binding protein 3, putative); PF3D7_0923900 (polyadenylate-binding protein 2, putative); PF3D7_1224300 (polyadenylate-binding protein 1, putative)
- Paip1: PF3D7_1107300 (polyadenylate-binding protein-interacting protein 1, putative)
- RBP: PF3D7_0417100 (mRNA-binding protein PUF2); PF3D7_0518700 (mRNA-binding protein PUF1); PF3D7_0621300 (mRNA-binding protein puf3)
- Rrp6 (EC 3.1.13.-): PF3D7_1449700 (exosome complex exonuclease RRP6)
- Ski2 (EC 3.6.4.13): PF3D7_0909900 (helicase ski2w)
- Xrn1 (EC 3.1.13.1): PF3D7_0909400 (exoribonuclease, putative)
- Xrn1 (EC 3.1.4.1): PF3D7_1106300 (5'-3' exoribonuclease 1, putative)

This is the pathway The molecular machinery of translational regulation

Category: Genetic Information Processing > Translation
